Organism: Homo sapiens
Source: OmniPath curated transcription factor targets

Targets, with the resources that list them (1):
- SETD2 (SET domain containing 2, histone lysine methyltransferase): KEGG

Transcription factor: PGAM4 (phosphoglycerate mutase family member 4)
